HAVCR1 (Homo sapiens): relations recorded in Comparative Toxicogenomics Database
This database curates links between chemicals and genes. Its gene-to-gene pairs are inferred by rule, often only because both genes are linked to the same chemical, so the cited papers may not show a direct effect.

HAVCR1 has its expression controlled by AHR [PMID 30291945]; BMP4 [PMID 34480604]; EGF [PMID 34480604]; FGF1 [PMID 34480604]; FGF2 [PMID 34480604]; FGF9 [PMID 34480604]; HGF [PMID 34480604]; HSPA9 [PMID 31369848]; INHBA [PMID 34480604]; LRG1 [PMID 34677723]; NFE2L2 [PMID 30291945]; NR1I2 [PMID 30291945]; TGFBR1 [PMID 34677723]; WNT3A [PMID 34480604].
HAVCR1 has its state changed by SLC22A6 [PMID 25448811, 29738843]; SLC22A8 [PMID 29738843].
HAVCR1 is affected by 3-methyladenine [PMID 28408883]; 4,4'-sulfonyldiphenol [PMID 31601247]; Arsenic [PMID 36861143]; CGP 52608 [PMID 28238834]; CHIR 99021 [PMID 34480604]; Di-n-octyl phthalate [PMID 33052911]; Gold [PMID 28433809]; L-ascorbic acid [PMID 34480604]; L-ascorbic acid 2-phosphate [PMID 34480604]; N(alpha)-methyl-L-tryptophan [PMID 31054353]; Phytolaccoside E [PMID 36460195]; S-(1,2-dichlorovinyl)-L-cysteine [PMID 35811015]; Tenofovir [PMID 29738843]; Thioctic Acid [PMID 28433809]; XAV939 [PMID 34480604]; Zinc deficiency [PMID 15984569]; aflatoxin B1 [PMID 22100608, 30157460]; allyl alcohol [PMID 21907259]; aristolochic acid A [PMID 23019274, 33212167, 34677723, 35690179]; arotinoid acid [PMID 34480604]; benzo[a]pyrene [PMID 27901495, 32234424]; birabresib [PMID 35486664]; butanal [PMID 26079696]; cadmium atom [PMID 17687258, 19371616, 21888673, 25343288, 37342552, 37949422]; chloroform [PMID 21907259].
HAVCR1 is affected by chromium(6+) [PMID 30236763]; cidofovir anhydrous [PMID 29738843]; cisplatin [PMID 15033597, 18289764, 19535489, 19839026, 21593185, 21616140 and 18 more]; cobalt dichloride [PMID 19376846]; cortisol [PMID 34480604]; cyanocob(III)alamin [PMID 37263574]; diclofenac [PMID 23506792]; ethylene glycol [PMID 21907259, 34468068]; ethylparaben [PMID 37690743]; fluoride salt [PMID 29800643]; folic acid [PMID 37263574]; formaldehyde [PMID 21907259]; hydrogen peroxide [PMID 20044591]; linoleic acid [PMID 31686351]; lipopolysaccharide [PMID 28433809, 35098763, 37436358]; menadione [PMID 20044591]; ochratoxin A [PMID 16251485, 18308701, 30291945, 30449730, 31369848]; oleic acid [PMID 31686351]; ozone [PMID 35430440]; paracetamol [PMID 26690555]; paraquat [PMID 34097952]; perfluorohexanesulfonic acid [PMID 25812627]; perfluorooctane-1-sulfonic acid [PMID 25812627, 28973641]; perfluorooctanoic acid [PMID 25812627]; phenol [PMID 21907259].
HAVCR1 is affected by phenylmercury acetate [PMID 31686351]; poly(ethylene glycol) [PMID 28433809]; poly(ethylene imine) [PMID 28433809]; polymyxin B2 [PMID 32905824]; probenecid [PMID 29738843]; urethane [PMID 28818685]; zoledronic acid [PMID 28871336].
HAVCR1 is in a complex with RORA.